Organism: Saccharophagus degradans (strain 2-40 / ATCC 43961 / DSM 17024)

Sub-pathway: L-leucine from 3-methyl-2-oxobutanoate
Step 2 of 4: 3-isopropylmalate dehydratase large subunit, gene leuC (Sde_2086), UniProt Q21IY3, EC 4.2.1.33
  (2R,3S)-3-isopropylmalate = (2S)-2-isopropylmalate [RHEA:32287]
  Cofactors: [4Fe-4S] cluster
  Evidence for the pathway: by sequence model
Step 2 of 4: 3-isopropylmalate dehydratase small subunit, gene leuD (Sde_2085), UniProt Q21IY4, EC 4.2.1.33
  (2R,3S)-3-isopropylmalate = (2S)-2-isopropylmalate [RHEA:32287]
  Function: Catalyzes the isomerization between 2-isopropylmalate and 3-isopropylmalate, via the formation of 2-isopropylmaleate.
  Evidence for the pathway: by sequence model
Step 3 of 4: 3-isopropylmalate dehydrogenase, gene leuB (Sde_2084), UniProt Q21IY5, EC 1.1.1.85
  (2R,3S)-3-isopropylmalate + NAD(+) = 4-methyl-2-oxopentanoate + CO2 + NADH [RHEA:32271]
  Cofactors: Mg(2+), Mn(2+)
  Location: Cytoplasm
  Evidence for the pathway: by sequence model

Pathway: L-leucine biosynthesis (amino-acid biosynthesis) in Saccharophagus degradans (strain 2-40 / ATCC 43961 / DSM 17024).
